Protein complexes predicted from mass spectrometry experiments, hu.MAP 3.0, confidence level 3 of 6 (1 is the highest)
Organism: Homo sapiens

Complex 08681.1: HK2, NUBPL, NUBP2
Complex 08682.1: FGFR4, EPHA3, UNC5B, LRRIQ1
Complex 08683.1: SLC8A1, FKBP1B, ACVR1, KCNK18
Complex 08684.1: ANKRD33B, HPCAL1, HPCA, MAP3K10
Complex 08685.1: CSNK1A1, ZDBF2
Complex 08686.1: RBMS1, UPF1, IGF2BP2
Complex 08687.1: DIPK1B, TXNDC15
Complex 08688.1: DIAPH1, DCAF7, SOWAHA, SOWAHC, KIF21A, ZNF503, HIPK2, C16orf95, ZNF703
Complex 08689.1: LGALS8, ADCY9, CD63, CSF3, LAMP1, ITGA4, ITGA2, LGALS3, CD58, PTPRG, ITGA3, FLT4, SLC26A2, ITGA1, PTPRJ, ALCAM, NECTIN1, SYPL1, CD276, SIGIRR, CSPG4, ATG9A, SDK1, KIAA0319L, TRPM4, SLC12A9, KIAA1549, SLC17A5, PTGFRN, MRC2, SLC12A6, LNPEP, HEG1, PROCR, SLC12A4, SLC4A7, ENPP4
Complex 08690.1: HMGB1, SP100, HMGB2
Complex 08691.1: EIF4E1B, EIF4G3, EIF4E, EIF4G1, EIF4EBP1, EIF4EBP2, ANGEL1
Complex 08692.1: VASP, ENAH, WBP2
Complex 08693.1: MICAL2, JPH3, JPH4, PPP1R12C
Complex 08694.1: PRKCZ, BEGAIN
Complex 08695.1: AP1G1, AP1G2, AP1S2, AP1S1, AP1B1, MEA1, AFTPH, AP1S3, AP1M1, KIF13A, HEATR5B, SYNRG, AP1M2
Complex 08696.1: PCCA, ACSF2, MTG2
Complex 08697.1: ZNF536, ZEB2, CTBP1, LCORL, ZNF516, RREB1
Complex 08698.1: SBNO1, ERN1, SHB, TAFA1, NET1, RAD54L, NTAQ1, ZHX3
Complex 08699.1: IL2RG, MOG, TMEM170A, REEP6, TMEM68
Complex 08700.1: CP, SERPINA1, APOA2, ORM1, AHSG, ALB, HPX, A1BG, APOA4, P0C0L4, MAPK6
Complex 08701.1: VIPR2, SLC35F1
Complex 08702.1: ZNF813, ZNF224
Complex 08703.1: AQR, CDC40, SLU7, SYF2, GCFC2, BUD31, SNW1, CWF19L2, CWF19L1, KIAA1143, ESS2, ZNF830, USB1, GPATCH1, WDR83, CRNKL1, DHX35, XAB2, RBM22, PPIE, PPIL1
Complex 08704.1: PRDX6, DCPH1, RCAN3
Complex 08705.1: PAK4, FOXN2, INKA1, PAK6
Complex 08706.1: NMT2, MARCKSL1
Complex 08707.1: TCF4, ID3, NEUROD1, TWIST1, TCF24
Complex 08708.1: EIF5A, DOHH
Complex 08709.1: BCL2, BCL2L2, TNIP3, BMF
Complex 08710.1: RBM11, DDX42, SLC4A1AP
Complex 08711.1: H2AP, PGS1, METTL16
Complex 08712.1: PABPC4L, ELAVL2, ELAVL3, RBM45, TWIST2
Complex 08713.1: GNAI2, ABCG2
Complex 08714.1: SPIN4, SPIN3, YRDC, SPIN2B, SPINDOC, XPNPEP1, SPIN1
Complex 08715.1: C1orf226, NKAPL, RSBN1L, NKAP, UPF3B, PHRF1, MYEF2
Complex 08716.1: ATP5PD, ATP5MG, MT-ATP6, MT-ATP8, ATP5MC1, ATP5F1B, ATP5PB, ATP5F1D, NTSR1, ATP5F1C, ATP5F1E, ATP5ME, ZFYVE27, SLC43A3, ATP5IF1
Complex 08717.1: CCDC85C, DEMA1, PPP1R11, PPP1R37, ZFYVE9, PPP1CC, PPP1R2, PPP1CA, PPP1CB, RASSF7, PPP1R8, CCDC85B, KANK3, CNST, ZFYVE16, LMTK2, KIF18A, CSRNP3, PPP1R13B, CSRNP1, C12orf57, CSRNP2, SH2D4A, TANC2, SHOC2
Complex 08718.1: PALM, FLOT1, FYN, YES1, LYN, GNA11, NF2, GNAQ, S100A10, GNAI1, AHNAK, DSG2, FLOT2, CCNY, GPRC5A, GNG12, CSNK1G3
Complex 08719.1: CCL14, AMZ2
Complex 08720.1: PDIA6, WNT16
